Ruthenium
Homo sapiens, Comparative Toxicogenomics Database, MeSH D012428

Ruthenium results in increased expression of protein:
- ANXA5, PMAIP1, TP53 (PMID 17210701)

Ruthenium results in decreased activity of protein:
- GSK3A, GSK3B (PMID 17210701)

Ruthenium results in decreased expression of protein:
- MDM2, MDM4 (PMID 17210701)

Ruthenium results in decreased phosphorylation of protein:
- BAD (PMID 17210701)

Interactions in context:
- [Ruthenium binds to Phloretin] which results in decreased expression of AKT1 protein (PMID 34896434)
- [Ruthenium binds to Phloretin] which results in increased cleavage of CASP3 protein (PMID 34896434)
- Ruthenium results in increased cleavage of and results in increased activity of CASP3 protein (PMID 17210701)
- [Ruthenium binds to Phloretin] which results in decreased expression of and results in increased cleavage of CASP9 protein (PMID 34896434)
- Ruthenium results in increased cleavage of and results in increased activity of CASP9 protein (PMID 17210701)
- [Ruthenium binds to Phloretin] which results in increased expression of CDKN1A protein (PMID 34896434)
- [Ruthenium binds to Phloretin] which results in decreased expression of EGFR protein (PMID 34896434)
- [Ruthenium binds to Phloretin] which results in decreased expression of MTOR protein (PMID 34896434)
- imidazolium-bis(imidazole)dimethylsulfoxideimidazotetrachlororuthenate(III) promotes the reaction [Ruthenium binds to PARP1 protein] (PMID 21370912)
- RAPTA-T promotes the reaction [Ruthenium binds to PARP1 protein] (PMID 21370912)
- [Ruthenium binds to Phloretin] which results in increased expression of TP53 protein (PMID 34896434)
- [Ruthenium binds to Phloretin] which results in decreased expression of VEGFA protein (PMID 34896434)

Effects on cell and tissue processes:
- [Ruthenium binds to Phloretin] which results in increased apoptotic process, in MCF-7 Cells (PMID 34896434)
- [Ruthenium binds to Phloretin] which results in increased apoptotic process, in Breast, Cell Line, Tumor (PMID 34896434)
- [Ruthenium binds to Phloretin] which results in decreased cellular metabolic process, in MCF-7 Cells (PMID 34896434)
- [Ruthenium binds to Phloretin] which results in decreased cellular metabolic process, in Breast, Cell Line, Tumor (PMID 34896434)
- [Ruthenium binds to Phloretin] which results in increased chromatin remodeling, in MCF-7 Cells (PMID 34896434)
- [Ruthenium binds to Phloretin] which results in increased chromatin remodeling, in Breast, Cell Line, Tumor (PMID 34896434)
- [[Ruthenium binds to Phloretin] which affects mitotic cell cycle process] which results in increased G0 to G1 transition, in MCF-7 Cells (PMID 34896434)
- [[Ruthenium binds to Phloretin] which affects mitotic cell cycle process] which results in increased G0 to G1 transition, in Breast, Cell Line, Tumor (PMID 34896434)
- [Ruthenium binds to Phloretin] which affects mitotic cell cycle process, in MCF-7 Cells (PMID 34896434)
- [Ruthenium binds to Phloretin] which affects mitotic cell cycle process, in Breast, Cell Line, Tumor (PMID 34896434)
- [[Ruthenium binds to Phloretin] which affects mitotic cell cycle process] which results in increased mitotic S phase, in MCF-7 Cells (PMID 34896434)
- [[Ruthenium binds to Phloretin] which affects mitotic cell cycle process] which results in increased mitotic S phase, in Breast, Cell Line, Tumor (PMID 34896434)
